Prephytoene diphosphate (cpd02168) in ModelSEED biochemistry

formula C40H65O7P2, charge -3, mass 720.0; SMILES CC(C)=CCC/C(C)=C/CC/C(C)=C/CC/C(C)=C/[C@@H]1[C@@H](COP(=O)([O-])OP(=O)([O-])[O-])[C@]1(C)CC/C=C(\C)CC/C=C(\C)CCC=C(C)C; InChIKey RVCNKTPCHZNAAO-UZDKSQMHSA-K

Synonyms: (1R,2R,3R)-prephytoene diphosphate; (1R,2R,3R)-prephytoene diphosphate trianion; {(1R,2R,3R)-2-methyl-3-[(1E,5E,9E)-2,6,10,14-tetramethylpentadeca-1,5,9,13-tetraen-1-yl]-2-[(3E,7E)-4,8,12-trimethyltrideca-3,7,11-trien-1-yl]cyclopropyl}methyl diphosphate

KEGG C03427; MetaCyc CPD-464; ChEBI 58011; BiGG prephytedp

Formed in:
- 2 Geranylgeranyl diphosphate => PPi + Prephytoene diphosphate (rxn01489, EC 2.5.1.32, 2.5.1.99)
Consumed in:
- Prephytoene diphosphate <=> PPi + 15-cis-Phytoene (rxn02945, EC 2.5.1.32)
- Prephytoene diphosphate <=> PPi + Phytoene (rxn05031, EC 2.5.1.32)
- NADPH + H+ + Prephytoene diphosphate => NADP + PPi + lycopaoctaene (rxn41715)
- NADH + H+ + Prephytoene diphosphate => NAD + PPi + lycopaoctaene (rxn54577)